TCF12: innate immunity interactions
Curated in InnateDB. Organism: Homo sapiens.

TCF12 interacts with ELAVL1 (physical association; TCF12 rna). anti bait coimmunoprecipitation, epithelial cell, cervical cancer cell line, PMID 19322201